Hh pathway (inactive state and active state) and the crosstalk between Hh and EGFR pathways
Recent Advances in Signaling Pathways Comprehension as Carcinogenesis Triggers in Basal Cell Carcinoma. Mircea Tampa, et al. J Clin Med. 2020 Sep;9(9):3010. PMC7565128, F1

Hh pathway (inactive state and active state) and the crosstalk between Hh and EGFR pathways. Shh—Sonic hedgehog; PTCH1—protein patched homolog 1; SMO—smoothened protein; GLI—glioma-associated oncogenes; Pr—proteasome; EGFR—epidermal growth factor receptor; Ras—rat sarcoma virus; Raf—rapidly accelerated fibrosarcoma; MEK—mitogen-activated protein kinase kinase; ERK—extracellular signal-regulated kinase.

Possible Homo sapiens genes, matched automatically to the figure's text: SHH, EGFR, GLI1, JUN, PTCH1, EGF
